Curated chemical-gene interactions, Comparative Toxicogenomics Database
Organism: Mus musculus

The compound affects the activity of protein:
- Trpm4, Trpm5 (PMID 17599963)

Compound: dioctanoyl-phosphatidylinositol 4,5-bisphosphate (MeSH C112943)
